MNXR197578: RXN-8205.c

Reaction: UDP + Shisonin + H(+) = UDP-alpha-D-glucose + Cyanidin 3-O-(6-O-p-coumaroyl)glucoside
Mass and charge balanced.
Compounds:
- UDP (MNXM1102128; chebi:58223), C9H11N2O12P2, charge -3, SMILES O=C1C=CN([C@@H]2O[C@H](COP(=O)([O-])OP(=O)([O-])[O-])[C@@H](O)[C@H]2O)C(=O)N1
- Shisonin (MNXM1369265; seedM:cpd08879), C36H36O18, charge 0, SMILES O=C1C=C2OC(C3=CC=C(O)C(O)=C3)=C(O[C@@H]3O[C@H](COC(=O)/C=C/C4=CC=C(O)C=C4)[C@@H](O)[C@H](O)[C@H]3O)C=C2C(O[C@@H]2O[C@H](CO)[C@@H](O)[C@H](O)[C@H]2O)=C1
- H(+) (MNXM1; mnx:PROTON), H, charge 1, SMILES [H+]
- UDP-alpha-D-glucose (MNXM1364019; chebi:58885), C15H22N2O17P2, charge -2, SMILES O=C1C=CN([C@@H]2O[C@H](COP(=O)([O-])OP(=O)([O-])O[C@H]3O[C@H](CO)[C@@H](O)[C@H](O)[C@H]3O)[C@@H](O)[C@H]2O)C(=O)N1
- Cyanidin 3-O-(6-O-p-coumaroyl)glucoside (MNXM1368588; seedM:cpd08878), C30H26O13, charge 0, SMILES O=C(/C=C/C1=CC=C(O)C=C1)OC[C@H]1O[C@@H](OC2=C(C3=CC=C(O)C(O)=C3)OC3=CC(O)=CC(=O)C3=C2)[C@H](O)[C@@H](O)[C@@H]1O
EC numbers: 2.4.1.-

The same reaction in each source database:
- ModelSEED rxn24687 (RXN-8205.c): cyanidin 3-(p-coumaroyl)-glucoside + UDP-GLUCOSE = UDP + Shisonin
- ModelSEED rxn24688 (RXN-8205.c.metaexp.CPD-12575): UDP-glucose + cyanidin 3-(p-coumaroyl)-glucoside = UDP + Shisonin
- ModelSEED rxn39732 (UDP-alpha-D-glucose:cyanidin-3-O-(6-O-p-coumaroyl)glucoside 5-O-glucosyltransferase): UDP-glucose + Cyanidin 3-O-(6-O-p-coumaroyl)glucoside = UDP + Shisonin
